Compound: Lipopolysaccharide
KEGG compound C00338
Also called: LPS

Reactions
UDP-glucose + Lipopolysaccharide <=> UDP + D-Glucosyllipopolysaccharide (R01994, EC 2.4.1.58, 2.4.1.-)
UDP-glucose + Lipopolysaccharide <=> UDP + alpha-D-Glucosyllipopolysaccharide (R01995, EC 2.4.1.73)
UDP-N-acetyl-alpha-D-glucosamine + Lipopolysaccharide <=> UDP + N-Acetyl-D-glucosaminyllipopolysaccharide (R01996, EC 2.4.1.56)
UDP-alpha-D-galactose + Lipopolysaccharide <=> UDP + 3-alpha-D-Galactosyl-[lipopolysaccharide glucose] (R01997, EC 2.4.1.44)
3-Deoxyoctulosonyl-lipopolysaccharide + H2O <=> 3-Deoxy-D-manno-octulosonate + Lipopolysaccharide (R06054, EC 3.2.1.144)

Pathways
Metabolic pathways (map01100)
Cationic antimicrobial peptide (CAMP) resistance (map01503)
ABC transporters (map02010)
MAPK signaling pathway (map04010)
HIF-1 signaling pathway (map04066)
Neutrophil extracellular trap formation (map04613)
Pathogenic Escherichia coli infection (map05130)
Shigellosis (map05131)
Salmonella infection (map05132)
Pertussis (map05133)
Legionellosis (map05134)
Yersinia infection (map05135)
Tuberculosis (map05152)
Graft-versus-host disease (map05332)
Lipid and atherosclerosis (map05417)

Networks
Pathogenic Escherichia coli (nt06180)
NLR signaling (nt06521)

Cross-references
PubChem: 3631
